A human disease entry

[Genes]
* CASK (calcium/calmodulin dependent serine protein kinase)

[Pathways]
* IGSF CAM signaling (hsa04517)

[Networks]
* IgSF CAM signaling (nt06546)

This disease is MICPCH syndrome.
KEGG disease H01921
Also called: Syndromic X-linked mental retardation, Najm type
Category: Congenital malformation

Microcephaly with pontine and cerebellar hypoplasia (MICPCH) syndrome is a rare X-linked mental retardation syndrome, generally seen in girls, characterized by severe neurodevelopmental delay, microcephaly, and pontine and cerebellar hypoplasia. MICPCH syndrome is caused by inactivating calcium/calmodulin-dependent serine protein kinase (CASK) gene mutations. CASK is a multi-domain scaffolding protein that interacts with the transcription factor TBR1 and regulates expression of genes involved in cortical development such as RELN.

[Parent group]
* X-linked syndromic intellectual developmental disorder

[Classification]
* Human diseases in ICD-11 classification > 20 Developmental anomalies > Multiple developmental anomalies or syndromes > LD20  Syndromes with central nervous system anomalies as a major feature
* Pathway-based classification of diseases > Cellular processes > nt06546  IgSF CAM signaling

[Comment]
* See also H00658 Syndromic X-linked mental retardation.

[Cross-references]
* ICD-11: LD20.2
* MeSH: C567466
* OMIM: 300749

[References]
* Saleem R et al. MICrocephaly, disproportionate pontine and cerebellar hypoplasia syndrome: A clinico-radiologic phenotype linked to calcium/calmodulin-dependent serine protein kinase gene mutation. Indian J Hum Genet 19:104-7 (2013) doi:10.4103/0971-6866.112921
* Hayashi S et al. Novel intragenic duplications and mutations of CASK in patients with mental retardation and microcephaly with pontine and cerebellar hypoplasia (MICPCH). Hum Genet 131:99-110 (2012) doi:10.1007/s00439-011-1047-0
* Najm J et al. Mutations of CASK cause an X-linked brain malformation phenotype with microcephaly and hypoplasia of the brainstem and cerebellum. Nat Genet 40:1065-7 (2008) doi:10.1038/ng.194
